Regulon: NhaR regulon
Species: Shewanella sp MR-7
Database: RegPrecise 3
Biological process: Osmotic stress response
Effector: Potassium ion
Regulator family: LysR
Regulator locus tag: Shewmr7_2940
Regulog: NhaR - Shewanellaceae
Regulator type: Transcription factor
Regulation mode: activator
Size: 9 genes in 3 operons
Method: comparative genomics reconstruction; positions are relative to the first gene's start codon

Regulated operons:
Operon nhaA-SO1337-nhaR
  Site: CCTCGGAATTAACGAGG at -96 (score 5.7)
  nhaA (Shewmr7_2942): Na+/H+ antiporter NhaA
  SO1337 (Shewmr7_2941): hypothetical protein
  nhaR (Shewmr7_2940): Transcriptional activator of sodium-proton antiporter, LysR family
Operon otr
  Site: CCTCGGTATCGCCGAGG at -30 (score 5.6)
  otr (Shewmr7_0439): Octaheme tetrathionate reductase
Operon ccoH-ccoI-ccoS-SO2357-fnr
  Site: CCTCGATAACGTCGAGG at -88 (score 5.6)
  ccoH (Shewmr7_1965): Cbb3-type cytochrome oxidase assembly protein
  ccoI (Shewmr7_1964): Cbb3-type cytochrome oxidase, copper translocating P-ATPase
  ccoS (Shewmr7_1963): Cbb3-type cytochrome oxidase assembly protein
  SO2357 (Shewmr7_1962): Integral membrane protein
  fnr (Shewmr7_1961): Fumarate and nitrate reduction regulatory protein, Crp family
